2-O-(alpha-D-Glucopyranosyl)glycerol
KEGG compound C11546
Also called: 2-O-alpha-D-Glucosylglycerol

## Properties
Formula: C9H18O8
Exact mass: 254.1002
Mol weight: 254.23

## Reactions
2-(alpha-D-Glucosyl)-sn-glycerol 3-phosphate + H2O <=> 2-O-(alpha-D-Glucopyranosyl)glycerol + Orthophosphate (R05791, EC 3.1.3.69)
2-O-(alpha-D-Glucopyranosyl)glycerol + Orthophosphate <=> beta-D-Glucose 1-phosphate + Glycerol (R11127, EC 2.4.1.332)
2-O-(alpha-D-Glucopyranosyl)glycerol + Orthophosphate <=> D-Glucose 1-phosphate + Glycerol (R12243, EC 2.4.1.359)

## Cross-references
PubChem: 13713
ChEBI: 82766
PDB-CCD: A0K[PDBj]
J-GLOBAL: J15.667A
